A KEGG ortholog group

Pathways
- Ribosome (map03010)
- Coronavirus disease - COVID-19 (map05171)

Functional classification
- KEGG Orthology (KO) > Brite Hierarchies > Protein families: genetic information processing > Ribosome
- Ribosome > Ribosomal proteins > Eukaryotes > Large subunit
- Ribosomal proteins [br01610.html] > Ribosomal proteins in prokaryotes and eukaryotes

Name of this ortholog: large subunit ribosomal protein L6e
KEGG ortholog K02934
Symbol: RP-L6e, RPL6

Genes in model organisms
- Homo sapiens (human): RPL6
- Mus musculus (house mouse): Rpl6, Rpl6l
- Drosophila melanogaster (fruit fly): RpL6
- Caenorhabditis elegans (nematode): rpl-6
- Saccharomyces cerevisiae (budding yeast): RPL6B, RPL6A
- Arabidopsis thaliana (thale cress): AT1G18540, AT1G74050, AT1G74060
- Rattus norvegicus (rat): Rpl6-ps6, Rpl6
- Danio rerio (zebrafish): rpl6
- Schizosaccharomyces pombe (fission yeast): rpl6
- Oryza sativa japonica (Japanese rice): 4329831, 4336140

Cross-references
- GO: 0022625

References
- Odintsova TI et al. Characterization and analysis of posttranslational modifications of the human large cytoplasmic ribosomal subunit proteins by mass spectrometry and Edman sequencing. J Protein Chem 22:249-58 (2003) doi:10.1023/a:1025068419698
- Zaman GJ. Sequence of a cDNA encoding human ribosomal protein L26 and of a cDNA probably encoding human ribosomal protein L6. Nucleic Acids Res 21:1673 (1993) PMID:8479925
